NOL8 (nucleolar protein 8)
Signalling relations curated in SPIKE. Organism: Homo sapiens.

Interacts with: RRAGC (IP) [PMID 16713569]